# L-asparagine:hydroxylamine gamma-aspartyltransferase
KEGG reaction R01485

[Equation]
L-Asparagine + Hydroxylamine <=> Ammonia + beta-L-Aspartylhydroxamate

[Compounds]
  Ammonia (C00014, NH3)
  L-Asparagine (C00152, C4H8N2O3)
  Hydroxylamine (C00192, NH3O)
  beta-L-Aspartylhydroxamate (C03124, C4H8N2O4)

[Substrate-product pairs]
  Ammonia / L-Asparagine (RC02798)

[Enzymes]
  aspartyltransferase (EC 2.3.2.7)

[Cross-references]
  RHEA: 11255
